Possible Homo sapiens genes, matched automatically to the figure's text: PTCH1, SMO, GLI2, GLI3, SUFU, GLI1, HHIP, HHAT, PTCH2, KIF7, STK36, CCND1

Caption: Canonical Hedgehog (Hh) signaling.Notes: (A) In the inactive state the transcription factors GLI-2 and GLI-3 are non-specifically phosphorylated by casein kinase (CKI), glycogen synthase 3β (GSK3β) and protein kinase A (PKA) and retained in the cytoplasm in a protein complex associated with the inhibitory molecule suppressor of fused (SUFU). This complex undergoes E3 ubiquitin mediated proteolysis to the truncated repressor form which, on translocating to the nucleus, strongly inhibits the Hh pathway. (B) The Hh pathway is activated by the binding of Hh ligands (sonic [SHH], Indian [IHH] or desert [DHH]) to the receptor Patched1 (PTCH1), causing its internalisation and removing repression of Smoothened (SMO). SMO causes accumulation of the active from of GLI-2 and GLI-3 in the nucleus, and potentiates the activity of other positive regulators of the pathway resulting in transcription of key downstream targets and regulators of chromatin formation, cell cycle activity, cell mobility and apoptosis.Abbreviations: DISP, Dispatched; KIF 7, Kinesin family member 7; EMT, epithelial mesenchymaltransition; SCF(β-TRCP), Skp1-Cullin1-F-Box.
Paper: Hedgehog signaling in cancer stem cells: a focus on hematological cancers. Victoria Campbell, et al. Stem Cells Cloning. 2015;8:27-38. PMC4325629, F1
Pathway figure: Hedgehog signaling in cancer stem cells: a focus on hematological cancers.
